Pathway: malonyl-CoA biosynthesis
Organism: Escherichia coli (strain 55989 / EAEC)

Class: Lipid metabolism

Sub-pathway: malonyl-CoA from acetyl-CoA
Step 1 of 1: Acetyl-coenzyme A carboxylase carboxyl transferase subunit alpha, gene accA (EC55989_0179), UniProt B7LGP7, EC 2.1.3.15
  N(6)-carboxybiotinyl-L-lysyl-[protein] + acetyl-CoA = N(6)-biotinyl-L-lysyl-[protein] + malonyl-CoA [RHEA:54728]
  Location: Cytoplasm
  Function: Component of the acetyl coenzyme A carboxylase (ACC) complex. First, biotin carboxylase catalyzes the carboxylation of biotin on its carrier protein (BCCP) and then the CO(2) group is transferred by the carboxyltransferase to acetyl-CoA to form malonyl-CoA.
  Evidence for the pathway: by sequence model
